An enzyme class
Reactions measured:
- O2 + 2-Oxoglutarate + 4-Trimethylammoniobutanoate <-> CO2 + Succinate + Carnitine
- 3-Dehydroxycarnitine <-> Carnitine
- O2 + 2-Oxoglutarate + 4-Trimethylammoniobutanoate <-> CO2 + L-Carnitine + Succinate
- O2 + 4-Trimethylammoniobutanoate + 3-Bromo-2-ketoglutarate <-> CO2 + L-Carnitine + 3-Bromo-succinate

EC 1.14.11.1, gamma-butyrobetaine dioxygenase (SABIO-RK enzyme)
Other names: 4-trimethylammoniobutanoate,2-oxoglutarate:oxygen oxidoreductase (3-hydroxylating); alpha-butyrobetaine hydroxylase; gamma-butyrobetaine hydroxylase; butyrobetaine hydroxylase
Class: Oxidoreductases > Acting on paired donors with incorporation of molecular oxygen > With 2-oxoglutarate as one donor, and incorporation of one atom of oxygen into each donor